Regulation of the ROCK/MRTF/SRF pathway in fibroblasts
Rho Kinases and Cardiac Remodeling. Toru Shimizu, et al. Circ J. ;80(7):1491-1498. PMC5563468, Figure 5

Regulation of the ROCK/MRTF/SRF pathway in fibroblasts. ROCKs activate myocardin-related transcription factor (MRTF) and serum response factor (SRF). which leads to profibrotic gene expression in myofibroblasts. RhoA/ROCKs activation by extracellular stimuli promotes the assembly of F-actin, which enables MRTF to dissociate from G-actin, leading to its nuclear translocation and subsequent binding to SRF. SRF/MRTF initiates transcription of several profibrotic genes. ROCKs, Rho-associated coiled-coil containing kinases; TGF, transforming growth factor.

Candidate Homo sapiens genes, from OCR of the figure and alias matching: LPA, RHOA, SRF
